ATP:1,6-anhydro-N-acetyl-beta-muramate 6-phosphotransferase
KEGG reaction R12755

Equation:
ATP + 1,6-Anhydro-N-acetyl-beta-muramate + H2O <=> ADP + N-Acetylmuramic acid 6-phosphate

Compounds:
- H2O (C00001, H2O)
- ATP (C00002, C10H16N5O13P3)
- ADP (C00008, C10H15N5O10P2)
- N-Acetylmuramic acid 6-phosphate (C16698, C11H20NO11P)
- 1,6-Anhydro-N-acetyl-beta-muramate (C19769, C11H17NO7)

Substrate-product pairs:
- ATP / ADP (RC00002)
- N-Acetylmuramic acid 6-phosphate / 1,6-Anhydro-N-acetyl-beta-muramate (RC02593)

Pathways:
- Amino sugar and nucleotide sugar metabolism (map00520)
- Metabolic pathways (map01100)
- Biosynthesis of nucleotide sugars (map01250)

Modules:
- UDP-MurNAc biosynthesis, anhMurNAc => UDP-MurNAc (M00996)

Enzymes:
- anhydro-N-acetylmuramic acid kinase (EC 2.7.1.170)

Orthologs:
- anhydro-N-acetylmuramic acid kinase (anmK, K09001): E. coli anmK
